RHEA:80759: bis(2-hydroxyethyl) terephthalate + H2O = 4-[(2-hydroxyethoxy)carbonyl]benzoate + ethylene glycol + H(+)

Participants:
- bis(2-hydroxyethyl) terephthalate: CHEBI:231672; formula C12H14O6, charge 0; SMILES O=C(OCCO)c1ccc(C(=O)OCCO)cc1
- H2O [water]: CHEBI:15377; formula H2O, charge 0; SMILES O
- 4-[(2-hydroxyethoxy)carbonyl]benzoate: CHEBI:131704; formula C10H9O5, charge -1; SMILES O=C([O-])c1ccc(C(=O)OCCO)cc1
- ethylene glycol: CHEBI:30742; formula C2H6O2, charge 0; SMILES OCCO
- H(+) [hydron]: CHEBI:15378; formula H, charge 1; SMILES [H+]
Reaction SMILES (left to right): O=C(OCCO)C1=CC=C(C(=O)OCCO)C=C1.[H]O[H]>>O=C([O-])C1=CC=C(C(=O)OCCO)C=C1.OCCO.[H+]
Status: approved, chemically balanced.

Enzymes curated in Swiss-Prot (1 proteins, 1 organisms):
- Streptomyces coelicolor (strain ATCC BAA-471 / A3(2) / M145): bdeA, Bis(hydroxyethyl) terephthalate hydrolase (Q9L2J6; physiological direction left-to-right; experimental; PMID:38867087)

Literature: PMID:38867087
